EC 1.5.1.8: saccharopine dehydrogenase (NADP(+), L-lysine-forming)

Other names: lysine-2-oxoglutarate reductase; lysine-ketoglutarate reductase
Class: Oxidoreductases (EC 1.-.-.-) > Acting on the CH-NH group of donors (EC 1.5.-.-) > With NAD(+) or NADP(+) as acceptor (EC 1.5.1.-)
Reaction catalysed:
- L-saccharopine + NADP(+) + H2O = L-lysine + 2-oxoglutarate + NADPH + H(+)
Rhea reactions: L-saccharopine + NADP(+) + H2O = L-lysine + 2-oxoglutarate + NADPH + H(+) (RHEA:19373)
Pathways recorded on its proteins:
- Amino-acid degradation; L-lysine degradation via saccharopine pathway; glutaryl-CoA from L-lysine (10)

Swiss-Prot proteins (5 in 5 organisms):
- Arabidopsis thaliana (Mouse-ear cress): LKR/SDH (Q9SMZ4)
- Bos taurus (Bovine): AASS (A8E657)
- Homo sapiens (Human): AASS (Q9UDR5)
- Mus musculus (Mouse): Aass (Q99K67)
- Rattus norvegicus (Rat): Aass (A2VCW9)
